TRPC3 (Homo sapiens): relations recorded in PhosphoSitePlus

TRPC3 has its phosphorylation controlled by PRKCA [PMID 15533987, 16331690]; PRKCG [PMID 21653882]; PRKG1 [PMID 14983059, 16331690].